Compound: beta-D-Xylose
KEGG compound C02096

Properties
Formula: C5H10O5
Exact mass: 150.0528
Mol weight: 150.13

Cross-references
PubChem: 5180
ChEBI: 28161
PDB-CCD: XYP[PDBj]
J-GLOBAL: J292.884A
